A KEGG ortholog group

[Functional classification]
  KEGG Orthology (KO) > Not Included in Pathway or Brite > Unclassified: metabolism > Enzymes with EC numbers
  Enzymes > 1. Oxidoreductases > 1.13  Acting on single donors with incorporation of molecular oxygen (oxygenases) > 1.13.11  With incorporation of two atoms of oxygen > 1.13.11.87  this ortholog

Name of this ortholog: endo-cleaving rubber dioxygenase
KEGG ortholog K23117
Symbol: lcp
EC: 1.13.11.87

[References]
  Rose K et al. Identification and characterization of genes from Streptomyces sp. strain K30 responsible for clear zone formation on natural rubber latex and poly(cis-1,4-isoprene) rubber degradation. Biomacromolecules 6:180-8 (2005) doi:10.1021/bm0496110
  Birke J and Jendrossek D. Rubber oxygenase and latex clearing protein cleave rubber to different products and use different cleavage mechanisms. Appl Environ Microbiol 80:5012-20 (2014) doi:10.1128/AEM.01271-14
